Ethanol catabolic process 2 (Mouse)
GO-CAM causal activity model. Organism: Mus musculus.
Gene products: Acss2, Adh1, Aldh1a1, Aldh1b1, Sirt1

Steps, upstream to downstream:
1. alcohol dehydrogenase (NAD+) activity, enabled by Adh1 [PMID 518534]
   ethanol + NAD(1-) => acetaldehyde + hydron + NADH(2-)
   occurs in: cytosol [PMID 2474823]
   part of: ethanol catabolic process [PMID 518534]
   provides input for step 3 (Aldh1a1 aldehyde dehydrogenase (NAD+) activity); step 2 (Aldh1b1 aldehyde dehydrogenase (NAD+) activity)
2. aldehyde dehydrogenase (NAD+) activity, enabled by Aldh1b1 [PMID 26086111, PMID 28026023]
   NAD(1-) + water + acetaldehyde => acetic acid + NADH(2-) + hydron
   occurs in: cytosol [PMID 26086111, PMID 28026023]
   part of: ethanol catabolic process [PMID 26086111, PMID 28026023]
   provides input for step 6 (Acss2 acetyl-CoA synthetase activity); step 4 (Acss2 acetyl-CoA synthetase activity)
3. aldehyde dehydrogenase (NAD+) activity, enabled by Aldh1a1
   acetaldehyde + water + NAD(1-) => acetic acid + hydron + NADH(2-)
   occurs in: cytosol [PMID 28026023]
   part of: ethanol catabolic process [PMID 35218575]
   provides input for step 6 (Acss2 acetyl-CoA synthetase activity); step 4 (Acss2 acetyl-CoA synthetase activity)
4. acetyl-CoA synthetase activity, enabled by Acss2 [PMID 11150295]
   coenzyme A(4-) + acetic acid + ATP(4-) => acetyl-CoA(4-) + diphosphate(3-) + adenosine 5'-monophosphate(2-)
   occurs in: nucleus [PMID 37183518]
   part of: ethanol catabolic process [PMID 37183518]
   small-molecule activator (+): ethanol [PMID 37183518]
5. protein lysine deacetylase activity, enabled by Sirt1 [PMID 21701047]
   input: Acss2
   occurs in: cytosol [PMID 21701047]
   part of: biological regulation [PMID 21701047]
   directly positively regulates (+) step 6 (Acss2 acetyl-CoA synthetase activity) [PMID 21701047]
6. acetyl-CoA synthetase activity, enabled by Acss2 [PMID 11150295]
   acetic acid + ATP(4-) + coenzyme A(4-) => diphosphate(3-) + adenosine 5'-monophosphate(2-) + acetyl-CoA(4-)
   occurs in: cytosol [PMID 11150295]
   part of: ethanol catabolic process [PMID 40593779]
7. biological regulation
   positively regulates (+) ethanol catabolic process [PMID 21701047]